# NOVA2
Organism: Homo sapiens

Complexes listed under this subunit:
NOVA2 x4 [PDB; PDB:1dtj, PDB:1ec6]